Pyruvate metabolism in Komagataella pastoris
Subsystem of Torres2019 - Contextualized P. pastoris GSMM under glucose growth and various oxygenation levels (BioModels MODEL1910040001), a genome-scale metabolic model of Komagataella pastoris. It holds 11 reactions and 13 genes.

1. methylglyoxal synthase, EC 4.2.3.3
   Dihydroxyacetone phosphate → Phosphate + Methylglyoxal  (cytosol)

2. lactoylglutathione lyase, EC 4.4.1.5
   Reduced glutathione + Methylglyoxal → (R)-S-Lactoylglutathione  (cytosol)
   Genes: COBRAProtein622

3. hydroxyacylglutathione hydrolase, EC 3.1.2.6
   H2O + (R)-S-Lactoylglutathione → H+ + Reduced glutathione + D-Lactate  (cytosol)
   Genes: COBRAProtein195

4. D-lactate dehydrogenase, cytosolic/mitochondrial, EC 1.1.2.3
   2 Ferricytochrome c [mitochondria] + D-Lactate [cytosol] → 2 H+ [cytosol] + 2 Ferrocytochrome C [mitochondria] + Pyruvate [cytosol]
   Genes: COBRAProtein990 or COBRAProtein95 or COBRAProtein95 or COBRAProtein569 or COBRAProtein568

5. pyruvate carboxylase, EC 6.4.1.1
   ATP + Pyruvate + Bicarbonate → H+ + Phosphate + ADP + Oxaloacetate  (cytosol)
   Genes: COBRAProtein868

6. phosphoenolpyruvate carboxykinase, EC 4.1.1.49
   ATP + Oxaloacetate → CO2 + ADP + Phosphoenolpyruvate  (cytosol)
   Genes: COBRAProtein901

7. L-Lactaldehyde:NADP+ 1-oxidoreductase, EC 1.1.1.21
   H+ + NADPH + Methylglyoxal → NADP + L-Lactaldehyde  (cytosol)
   Genes: COBRAProtein106 or COBRAProtein535

8. malic enzyme (NADP), mitochondrial, EC 1.1.1.40
   NADP + L-Malate → Pyruvate + CO2 + NADPH  (mitochondria)
   Genes: COBRAProtein221 Closed in the default model.

9. malate synthase, EC 2.3.3.9
   H2O + Acetyl-CoA + Glyoxylate → H+ + CoA + L-Malate  (cytosol)
   Genes: COBRAProtein839 or COBRAProtein838

10. malate synthase, EC 2.3.3.9
   H2O + Acetyl-CoA + Glyoxylate → CoA + L-Malate + H+  (peroxisome)
   Genes: COBRAProtein839

11. malic enzyme (NAD), mitochondrial, EC 1.1.1.38
   NAD+ + L-Malate → Pyruvate + CO2 + NADH  (mitochondria)
   Genes: COBRAProtein221 Closed in the default model.